E2F1-Rb complex

Organism: Homo sapiens

Subunits:
Transcription factor E2F1 (E2F1, UniProt Q01094). Transcription activator that binds DNA cooperatively with DP proteins through the E2 recognition site, 5'-TTTC[CG]CGC-3' found in the promoter region of a number of genes whose products are involved in cell cycle regulation or in DNA replication. The DRTF1/E2F complex functions in the control of cell-cycle progression from G1 to S phase. E2F1 binds preferentially RB1 in a cell-cycle dependent manner. It can mediate both cell proliferation and TP53/p53-dependent apoptosis. Blocks adipocyte differentiation by binding to specific promoters repressing CEBPA binding to its target gene promoters (PubMed:20176812). Positively regulates transcription of RRP1B (PubMed:20040599).
Retinoblastoma-associated protein (RB1, UniProt P06400). Key regulator of entry into cell division that acts as a tumor suppressor. Promotes G0-G1 transition when phosphorylated by CDK3/cyclin-C. Acts as a transcription repressor of E2F1 target genes. The underphosphorylated, active form of RB1 interacts with E2F1 and represses its transcription activity, leading to cell cycle arrest. Directly involved in heterochromatin formation by maintaining overall chromatin structure and, in particular, that of constitutive heterochromatin by stabilizing histone methylation. Recruits and targets histone methyltransferases SUV39H1, KMT5B and KMT5C, leading to epigenetic transcriptional repression. Controls histone H4 'Lys-20' trimethylation. Inhibits the intrinsic kinase activity of TAF1. Mediates transcriptional repression by SMARCA4/BRG1 by recruiting a histone deacetylase (HDAC) complex to the c-FOS promoter. In resting neurons, transcription of the c-FOS promoter is inhibited by BRG1-dependent recruitment of a phospho-RB1-HDAC1 repressor complex. Upon calcium influx, RB1 is dephosphorylated by calcineurin, which leads to release of the repressor complex (By similarity). In case of viral infections, interactions with SV40 large T antigen, HPV E7 protein or adenovirus E1A protein induce the disassembly of RB1-E2F1 complex thereby disrupting RB1's activity.

Reactions it takes part in:
E2F1-Rb complex => 	 2,5-diamino-6-(ribosylamino)-4(3H)-pyrimidinone 5'-phosphate reductase